WDR33 (WD repeat domain 33)
Signalling relations curated in SPIKE. Organism: Homo sapiens.

Interacts with: UTP14A (IP) [PMID 16169070]; WWOX [PMID 16055720]; ZHX1 (IP) [PMID 16169070, 16713569]; SH3GL3 (IP) [PMID 16169070, 16713569]; GIT1 (IP) [PMID 16169070]; ZBTB16 (IP) [PMID 16169070]; KAT7 (IP) [PMID 16169070]; RNPS1 (Y2H) [PMID 17145710, 17353931]; PFN2 (IP) [PMID 16169070]; TP53 (IP) [PMID 16169070, 16713569]; PRMT1 (IP) [PMID 16169070, 16713569]; EEF1G (IP) [PMID 16169070]